MNXR194762: molybdenum cofactor cytidylyltransferase

Reaction: MocA (MNXM1137190) + molybdopterin (MNXM1365590) = Enzyme-ligand complex (MNXM162296)
Not balanced or not checked.
Compounds:
- MocA (MNXM1137190; sabiorkM:31421)
- molybdopterin (MNXM1365590; chebi:58698), C10H11N5O6PS2, charge -3, SMILES NC1=NC2=C(N[C@H]3C(S)=C([S-])[C@@H](COP(=O)([O-])[O-])O[C@H]3N2)C(=O)N1
- Enzyme-ligand complex (MNXM162296; sabiorkM:29030)
EC numbers: 2.7.7.76 (molybdenum cofactor cytidylyltransferase)

The same reaction in each source database:
- SABIO-RK 15300: Molybdopterin + MocA = Enzyme-ligand complex
